VWF regulation of angiogenesis through multiple pathways: model
von Willebrand factor regulation of blood vessel formation. Anna M. Randi, et al. Blood. 2018 Jul 12;132(2):132-140. PMC6182264, F1

VWF regulation of angiogenesis through multiple pathways: model. A model for multiple pathways likely to be involved in VWF regulation of angiogenesis. In EC, VWF is essential for the formation of WPB, organelles that store the growth factor Ang-2. Loss of intracellular VWF results in increased release of Ang-2 from WPB; Ang-2 binding to its receptor Tie-2 can synergize with VEGFR-2 signaling to destabilize blood vessels and promote angiogenesis. Thus loss of VWF could enhance angiogenesis via an Ang-2/Tie-2/VEGFR-2 pathway. Moreover, VWF released from WPB interacts with the adhesion receptor integrin αvβ3 and stabilizes its expression on the cell surface. In selected conditions, αvβ3 integrin is able to quench VEGFR-2 activity and downstream signaling, thus exerting a repressive effect on angiogenesis. Loss of VWF in EC results in decreased αvβ3 expression, which may cause enhanced VEGFR-2 signaling. Enhanced, deregulated VEGFR-2 signaling has been shown to cause dysfunctional angiogenesis leading to dysplastic blood vessels, similar to those described in angiodysplasia. Finally, WPB also store the carbohydrate-binding protein Gal-3. Gal-3 promotes angiogenesis through pathways that involve both αvβ3 and VEGFR-2; levels of Gal-3 are increased in brain microvasculature of VWF-deficient mice. Thus, VWF is likely to affect multiple angiogenic pathways, both as an extracellular ligand and because of its ability to control storage and possibly expression of endothelial proteins. VEGFR-2, VEGF receptor-2.

Text mining of the figure suggests these Homo sapiens genes: TEK, KDR, VWF, ANGPT2, VPS51, VEGFA, VEGFB, VEGFC, VEGFD, PGF, SUGCT, ETFA
